Organism: Saccharomyces cerevisiae S288C
EC: 2.3.1.84, 3.1.2.20
Location: Membrane; Peripheral membrane protein
General function: Involved in alcohol O-acetyltransferase activity
Specific function: Catalyzes the esterification of isoamyl alcohol and various other alcohols by acetyl-CoA

Reactions:
Acetyl-CoA + 2-methylbutan-1-ol => 2-Methylbutyl acetate + Coenzyme A
Ethanol + Acetyl-CoA => Ethyl acetate + Coenzyme A
Acetyl-CoA + isoamylol => isoamyl acetate + Coenzyme A
Acetyl-CoA + isobutanol => isobutyl acetate + Coenzyme A
Acetyl-CoA + 2-phenylethanol => phenethyl acetate + Coenzyme A

Metabolites:
Coenzyme A; Acetyl-CoA; 2-methylbutan-1-ol; 2-Methylbutyl acetate; Ethyl acetate; isoamylol; isoamyl acetate; isobutyl acetate; isobutanol; phenethyl acetate; Isopentyl acetate; Isopentanol; Ethanol; Hexyl acetate; Propyl acetate; 1-Pentanol; Pentyl acetate; Phenylethyl acetate; 1-Hexanol; 1-Heptanol; Heptyl acetate; Octyl acetate

Gene Ontology:
Function: transferase activity, transferring acyl groups; transferase activity, transferring acyl groups other than amino-acyl groups; acyltransferase activity; O-acyltransferase activity; O-acetyltransferase activity; alcohol O-acetyltransferase activity; catalytic activity; transferase activity
Process: metabolic process; small molecule metabolic process; alcohol metabolic process

References:
PMID 8085822, PMID 9169874, PMID 7764365, PMID 14562106

Protein: Alcohol O-acetyltransferase 1 (ATF1, YOR377W, UniProt P40353); also called AATase 1